Organism: Homo sapiens

Regulation collected from pathway and interaction resources:
FHL2 (Four and a half LIM domains protein 2) inhibits [this gene product] [HINT, Lit-BM-17, Wang; PMID 16652157, 33961781]
HMGA2 (High mobility group protein HMGI-C) inhibits [this gene product] [Lit-BM-17, SIGNOR; PMID 14645522]
Signalling regulators without a cited paper, each acts on [this gene product]: ATR [iPTMnet]
Binding partners, no direction known: ANP32A [HPRD, SPIKE; PMID 17557114]; CDKN2A [HPRD, Lit-BM-17; PMID 12446718]; CDKN2A [HPRD, Lit-BM-17; PMID 12446718]; EHMT2 [HPRD, SPIKE; PMID 16189514]; HDAC1 [BioGRID, HINT, SPIKE; PMID 21666599, 12730668]; RASSF1 [HPRD, IntAct, Lit-BM-17, SPIKE; PMID 14729613]; RB1 [HPRD, Lit-BM-17, SPIKE; PMID 10869426, 16189514]; SMAD9 [HPRD, SPIKE; PMID 15231748, 16189514]

Intercellular roles and location: intracellular

Target: E4F1
Identifier: Q66K89
Protein name: Transcription factor E4F1